Organism: Homo sapiens
Source: OmniPath curated transcription factor targets

Targets, with the resources that list them (2):
- HLF (HLF transcription factor, PAR bZIP family member): KEGG
- SETD2 (SET domain containing 2, histone lysine methyltransferase): KEGG

Transcription factor: SLC2A1 (solute carrier family 2 member 1)
